Regulon: Bpet4349 regulon
Organism: Bordetella petrii DSM 12804
Source: RegPrecise 3
Regulator type: Transcription factor
Size: 8 genes in 2 operons
Method: comparative genomics reconstruction; positions are relative to the first gene's start codon
Biological process: Glycolate utilization; Lactate utilization
Regulator family: GntR/Others
Regulator locus tag: Bpet4349
Regulog: Bpet4349 - Alcaligenaceae

Regulated operons:
Operon Bpet4349-dld2
  Sites: ATTTGGTATACAAAAT at -190 (score 5.4); TGTTTGTATACAAATG at -13 (score 4.5)
  Bpet4349: Transcriptional regulator associated with tricarboxylic transport, GntR family
  dld2 (Bpet4348): D-lactate dehydrogenase, alternative
Operon sgaA-tctC-tctB-tctA-Bpet4354-BB1502
  Sites: CATTTGTATACAAACA at -209 (score 4.5); ATTTTGTATACCAAAT at -32 (score 5.4)
  sgaA (Bpet4350): Serine--glyoxylate aminotransferase (EC 2.6.1.45)
  tctC (Bpet4351): Tricarboxylate transport protein TctC, periplasmic binding subunit
  tctB (Bpet4352): Tricarboxylate transport protein TctB, small permease component
  tctA (Bpet4353): Tricarboxylate transport membrane protein TctA, large permease component
  Bpet4354: Enoyl-CoA hydratase (EC 4.2.1.17)
  BB1502 (Bpet4355): Formyl-CoA transferase/acyl-CoA transferase/carnitine dehydratase
